One subsystem of OptFlux repository model AraGEM, a genome-scale metabolic model of Arabidopsis thaliana: 1 reaction.

1. Bc17
   Glutaminyl-tRNA(Gln)_c [cytosol] → L-Glutamine_biomass [biomass] + tRNA(Gln)_c [cytosol]

Subsystem: Glutamine drain